iHN637: Arginine and Proline Metabolism
Organism: Clostridium ljungdahlii DSM 13528
18 reactions and 17 genes.

reaction | equation | compartment | EC | gene rule | PMID
ACOTA: Acetylornithine transaminase | N2-Acetyl-L-ornithine + 2-Oxoglutarate <=> N-Acetyl-L-glutamate 5-semialdehyde + L-Glutamate | cytosol | 2.6.1.11 | CLJU_RS10560 | -
AGPR: N-acetyl-g-glutamyl-phosphate reductase | N-Acetyl-L-glutamate 5-semialdehyde + NADP+ + Phosphate <=> N-Acetyl-L-glutamyl 5-phosphate + H+ + NADPH | cytosol | 1.2.1.38 | CLJU_RS10575 | -
ACGS: N-acetylglutamate synthase | Acetyl-CoA + L-Glutamate => N-Acetyl-L-glutamate + CoA + H+ | cytosol | 2.3.1.1 | CLJU_RS10570 | -
ACGK: Acetylglutamate kinase | N-Acetyl-L-glutamate + ATP => N-Acetyl-L-glutamyl 5-phosphate + ADP | cytosol | 2.7.2.8 | CLJU_RS10565 | -
ORNTAC: Ornithine transacetylase | N2-Acetyl-L-ornithine + L-Glutamate <=> N-Acetyl-L-glutamate + Ornithine | cytosol | 2.3.1.35 | CLJU_RS10570 | -
OCBT: Ornithine carbamoyltransferase | Carbamoyl phosphate + Ornithine <=> L-Citrulline + H+ + Phosphate | cytosol | 2.1.3.3 | CLJU_RS13835 or CLJU_RS04575 or CLJU_RS12430 or CLJU_RS20970 | -
GLU5K: Glutamate 5-kinase | ATP + L-Glutamate => ADP + L-Glutamate 5-phosphate | cytosol | 2.7.2.11 | CLJU_RS02945 | -
G5SD: Glutamate-5-semialdehyde dehydrogenase | L-Glutamate 5-phosphate + H+ + NADPH => L-Glutamate 5-semialdehyde + NADP+ + Phosphate | cytosol | 1.2.1.41 | proA | -
G5SADs: L-glutamate 5-semialdehyde dehydratase (spontaneous) | L-Glutamate 5-semialdehyde <=> 1-Pyrroline-5-carboxylate + H2O + H+ | cytosol | - | - | -
P5CR: Pyrroline-5-carboxylate reductase | 1-Pyrroline-5-carboxylate + 2 H+ + NADPH => NADP+ + L-Proline | cytosol | 1.5.1.2 | CLJU_RS18405 | -
P5CRx: Pyrroline-5-carboxylate reductase(nadh) | 1-Pyrroline-5-carboxylate + 2 H+ + NADH => NAD+ + L-Proline | cytosol | 1.5.1.2, 1.5.99.8 | CLJU_RS18405 | -
ADMDC: Adenosylmethionine decarboxylase | S-Adenosyl-L-methionine + H+ => S-Adenosylmethioninamine + CO2 | cytosol | 4.1.1.50 | CLJU_RS10460 | -
SPMS: Spermidine synthase | S-Adenosylmethioninamine + Putrescine => 5-Methylthioadenosine + H+ + Spermidine | cytosol | 2.5.1.16 | CLJU_RS13925 | -
ARGDr: Arginine deiminase | L-Arginine + H2O => L-Citrulline + Ammonium | cytosol | 3.5.3.6 | CLJU_RS04570 | -
ARGN: Arginase | L-Arginine + H2O => Ornithine + Urea | cytosol | 3.5.3.1 | CLJU_RS10765 | -
SSALx: Succinate-semialdehyde dehydrogenase (NAD) | H2O + NAD+ + Succinic semialdehyde => 2 H+ + NADH + Succinate | cytosol | 1.2.1.16, 1.2.1.24 | garR | -
PTRCTA: Putrescine Transaminase | 2-Oxoglutarate + Putrescine => 4-Aminobutanal + L-Glutamate | cytosol | 2.6.1.29, 2.6.1.82 | CLJU_RS10045 | -
ABUTD: Aminobutyraldehyde dehydrogenase | 4-Aminobutanal + H2O + NAD+ => 4-Aminobutanoate + 2 H+ + NADH | cytosol | 1.2.1.19, 1.2.1.3, 1.2.1.- | - | -

Genes: CLJU_RS10565, CLJU_RS10570, CLJU_RS10560, CLJU_RS10460, CLJU_RS10575, CLJU_RS04570, CLJU_RS10765, CLJU_RS02945, proA, CLJU_RS13835, CLJU_RS04575, CLJU_RS12430, CLJU_RS20970, CLJU_RS18405, CLJU_RS13925, garR, CLJU_RS10045